Posttranscriptional mechanisms of regulation of the miRNA biogenesis pathway
Functions of MicroRNAs in Cardiovascular Biology and Disease. Akiko Hata. Annu Rev Physiol. ;75:69-93. PMC5215839, F2

Posttranscriptional mechanisms of regulation of the miRNA biogenesis pathway. MiRNA biosynthesis requires two steps of processing: (1) processing from primary miRNA transcripts (pri-miRNA) to precursor miRNA (pre-miRNA) by the ribonuclease III (RNase III) Drosha in the nucleus and (2) processing from pre-miRNA to a mature miRNA duplex by the RNase III Dicer in the cytoplasm. Both steps can be regulated by various RNA-binding proteins and DNA-binding proteins as summarized in panels a–d. (a) Heterogeneous nuclear ribonucleoprotein A1 (hnRNP A1) ( green) recognizes the terminal loop of pri-miRNAs (red ) and promotes the structural remodeling of the stem region of pri-miRNAs, which generates a favorable Drosha (light blue)-binding site and enhances processing. The nuclear factor 90/nuclear factor 40 (NF90/NF40) complex ( purple) associates with the stem region of pri-miRNAs, which precludes association with the Drosha-processing complex and inhibits processing. (b) Similar to hnRNP A1 in panel a, KH-type splicing regulatory protein (KSRP) ( gray) binds to the terminal loop of pri-miRNAs and promotes both Drosha (light blue) and Dicer ( yellow) processing. (c) Binding of Lin28 (orange) to the terminal loop of pri-miRNAs prevents the association of both Drosha (light blue) and Dicer ( yellow). Additionally, Lin28 acts as a scaffold to promote the association of terminal RNA uridyltransferase 4 (TUT4; also known as Zcchc11) (light green) with the pre-miRNA. TUT4 promotes the 3′-uridinylation of pre-miRNA, which is then rapidly degraded. (d ) The RNA helicases p68 and p72 (teal ) play a critical role in the posttranscriptional regulation of numerous miRNAs in response to cellular signals, including transforming growth factor β(TGF-β) stimulation, p53-mediated DNA damage response, and estrogen stimulation. The downstream mediators of TGF-βstimulation and DNA damage, Smads and p53 ( pink), promote miRNA processing. Conversely, when bound to E2 ( pink), ERαreduces the processing of a subset of miRNAs. Adapted from Reference .

Automatic matches of the figure's words to Homo sapiens gene names (unchecked): HNRNPA1, DGCR8, DROSHA, TUT4
